Estradiol
Pimephales promelas, Comparative Toxicogenomics Database, MeSH D004958

Estradiol binds to protein:
- AR (PMID 15597887)
- ER (PMID 16398133)
- ESR1 (PMID 19022364)

Estradiol results in increased activity of protein:
- ESR1 (PMID 22000336)

Estradiol results in increased expression of mRNA:
- VTG1 (PMID 27153368)

Estradiol results in increased expression of protein:
- VTG1 (PMID 27153368)

Interactions in context:
- Methoxychlor affects the reaction [Estradiol binds to ER protein] (PMID 16398133)
- Methyltestosterone affects the reaction [Estradiol binds to ER protein] (PMID 16398133)
- Testosterone affects the reaction [Estradiol binds to ER protein] (PMID 16398133)
- Dihydrotestosterone inhibits the reaction [Estradiol binds to ESR1 protein] (PMID 19022364)
- Ethinyl Estradiol inhibits the reaction [Estradiol binds to ESR1 protein] (PMID 19022364)

Effects on cell and tissue processes:
- [Ketoconazole results in decreased positive regulation of estrogen biosynthetic process] which results in decreased abundance of Estradiol, in Plasma (PMID 22417765)
- [Ketoconazole results in decreased positive regulation of estrogen biosynthetic process] which results in decreased abundance of Estradiol, in Ovary (PMID 18423573)
